Pathway: dimethylallyl diphosphate biosynthesis
Organism: Rhodobacter capsulatus (strain ATCC BAA-309 / NBRC 16581 / SB1003)

Class: Isoprenoid biosynthesis

Sub-pathway: dimethylallyl diphosphate from isopentenyl diphosphate
Step 1 of 1: Isopentenyl-diphosphate Delta-isomerase, gene idi (RCAP_rcc00674), UniProt P26173, EC 5.3.3.2
  isopentenyl diphosphate = dimethylallyl diphosphate [RHEA:23284]
  Cofactors: Mg(2+), Mn(2+)
  Location: Cytoplasm
  Function: Catalyzes the 1,3-allylic rearrangement of the homoallylic substrate isopentenyl (IPP) to its highly electrophilic allylic isomer, dimethylallyl diphosphate (DMAPP).
  Evidence for the pathway: by sequence model
